Podophyllotoxin (cpd07760) in ModelSEED biochemistry

formula C22H22O8, charge 0, mass 414.0; SMILES COc1cc([C@@H]2c3cc4c(cc3[C@H](O)[C@H]3COC(=O)[C@H]23)OCO4)cc(OC)c1OC; InChIKey YJGVMLPVUAXIQN-XVVDYKMHSA-N

Synonyms: Condylox; Wartec

KEGG C10874; MetaCyc CPD-8959

Formed in:
- NADPH + O2 + H+ + Deoxypodophyllotoxin => H2O + NADP + Podophyllotoxin (rxn25115, EC 1.14.-.-)
- H2O + podophyllotoxin 7-glucopyranoside => D-Glucose + Podophyllotoxin (rxn44935)
Consumed in:
- UDP-glucose + Podophyllotoxin <=> UDP + H+ + podophyllotoxin 7-glucopyranoside (rxn45669)